A drug

[Properties]
  Formula: C22H25F3N4O. HCl
  Exact mass: 454.1747
  Mol weight: 454.91

[Efficacy]
  Antineoplastic, Serine/threonine kinase inhibitor

[Targets]
  PIM1

[Pathways of the targets]
  JAK-STAT signaling pathway (hsa04630)
  Pathways in cancer (hsa05200)

Name of this drug: Nuvisertib hydrochloride (USAN)
KEGG drug D13180

[Classification]
  Target-based classification of drugs > Protein kinases > Serine/threonine kinases > CAMK group > PIM1

[Comment]
  Treatment of myelofibrosis
  Chemical structure group: DG03363

[Cross-references]
  CAS: 1418143-09-5
  PubChem: 519518030
